Simplified schematic of macroautophagy in mammals
Mitophagy and Parkinson's disease: The PINK1–parkin link. Emma Deas, et al. Biochim Biophys Acta. 2011 Apr;1813(4):623-633. PMC3925795, Fig. 1

A simplified schematic of macroautophagy in mammals. (a) Activation of autophagy via ULK1/2 is induced by inhibition of the TOR pathway. (b) Autophagosome formation is regulated by the ULK1/2–ATG complex and the PI3kinase complex which includes Beclin1and Vps34. (c) During elongation and closure of the autophagosome membrane, cytosolic LC3-I is cleaved by ATG4 to produce lipidated LC3-II. (d) LC3-II is recruited to the autophagosome membrane. (e) The complete autophagosome fuses with the lysosome to enable content digestion.

Possible Homo sapiens genes, matched automatically to the figure's text: BNIP3, MTOR, LRRK2
